SQOR (sulfide quinone reductase-like (yeast))
Signalling relations curated in SPIKE. Organism: Homo sapiens.

- Interacts with: CFTR (Y2H) [PMID 17145710]